NRM (Homo sapiens): relations recorded in Comparative Toxicogenomics Database
Gene-to-gene relations here were derived automatically, often by joining two papers through a shared chemical. They need not mean that one gene acts on the other.

NRM has its expression controlled by PPARA [PMID 19710929].
NRM is affected by 2,3,7,8-tetrachlorodibenzodioxine [PMID 21570461, 22574217]; Delta(9)-tetrahydrocannabinol [PMID 29691375]; Enterolactone [PMID 19167446]; FR900359 [PMID 37730182]; Resveratrol [PMID 19167446]; benzo[a]pyrene [PMID 32234424, 34015484]; bisphenol A [PMID 25181051, 30903817, 31601247]; cadmium atom [PMID 35301059]; calcitriol [PMID 21592394]; carbamazepine [PMID 25979313]; coumestrol [PMID 19167446]; cyclosporin A [PMID 25562108]; leflunomide [PMID 28988120]; perfluorooctanoic acid [PMID 36326898]; phenethyl isothiocyanate [PMID 26678675]; pirinixic acid [PMID 19710929]; sodium arsenite [PMID 34032870]; testosterone [PMID 21592394]; thimerosal [PMID 27188386]; tunicamycin [PMID 22378314].